Pathway: Axon regeneration
KEGG reference pathway map04361
Class: Organismal Systems > Development and regeneration

Many mature central nervous system (CNS) neurons in non-mammals, such as C. elegans, Drosophila, and zebrafish, are able to regenerate after injuries. The MAPK cascade, DLK-1/MKK-4/PMK-3/MAK2, is identified as an essential signaling pathway involved in axon regeneration in C. elegans. Calcium influx, which is triggered by axotomy, is implicated in DLK-1 activation. Another MAP kinase pathway, MLK-1/MEK-1/KGB-1, acts in parallel with the DLK-1 pathway to control growth-cone formation after axotomy. SVH-1, a homolog of the mammalian hepatocyte growth factor and its receptor SVH-2 function upstream of the MLK-1 pathway to promote axon regeneration. There are also inhibitors of regeneration, such as lin-12/Notch and efa-6. It is possible that the C. elegans pathways that inhibit regeneration function to stabilize the mature, uninjured nervous system.

## Interactions and regulation
  Calcium cation activates ADCY9, CED-4 and MAP3K13.
  ADCY9 activates 3',5'-Cyclic AMP.
  3',5'-Cyclic AMP activates PKA.
  PKA activates the complex of CCAAT/enhancer binding protein (C/EBP), other + SPDEF by phosphorylation.
  The complex of CCAAT/enhancer binding protein (C/EBP), other + SPDEF induces expression of MET.
  MAP3K13 activates MAP2K7.
  MAP3K13 indirectly inhibits PSD and KIF2_24.
  MAP2K7 activates P38.
  P38 activates MAPKAPK2 and AGBL4.
  MAPKAPK2 activates the complex of CCAAT/enhancer binding protein (C/EBP), other + SPDEF.
  CED-4 activates CED-3.
  CED-3 activates MAP3K13.
  MYCBP2 inhibits MAP3K13 and MAP3K9 by ubiquitination.
  MAP3K9 activates MAP2K7 by phosphorylation.
  MAP2K4 activates JNK.
  JNK activates FOSLN.
  DUSP2S inhibits P38 and JNK.
  FAAH inhibits Anandamide.
  SVH1 activates MET.
  MET activates MAP3K9 by phosphorylation.
  GNAO inhibits GNAQ.
  GNAQ activates PLCB.
  PLCB activates Diacylglycerol.
  Serotonin activates HTR7.
  HTR7 activates GNAS and GNA12.
  GNA12 activates ARHGEF12.
  ARHGEF12 activates RHOA.
  RHOA inhibits dgkA.
  dgkA inhibits Diacylglycerol.
  DDC activates Serotonin.
  TPH1_2 activates 5-Hydroxy-L-tryptophan.
  HIF1A induces expression of TPH1_2.
  INSR activates PIK3CA_B_D.
  INSR inhibits FOXO3.
  FOXO3 induces expression of MAP3K13.
  PIK3CA_B_D activates MTOR.
  PTEN inhibits PIK3CA_B_D.
  PTEN activates FOXO3.
  SLIT2 activates ROBO2.
  ROBO2 activates EVL and NCK2.
  NCK2 activates RAC1.
  EVL activates RAPH1.
  ADAM10 activates NOTCH1.
  PSEN1 activates NOTCH1.
  RPS6KB inhibits PRKAA.
  MIRLET7 inhibits TRIM71.
  TRIM71 inhibits ELF2C and ZNF362_384.
  ELF2C activates MIRLET7.

## Orthologs on the map
  tryptophan 5-monooxygenase (TPH1_2, K00502) [EC 1.14.16.4]: human TPH2, TPH1
  diacylglycerol kinase (ATP) (dgkA, DGK, K00901) [EC 2.7.1.107]: human DGKK, DGKA, DGKB, DGKG, DGKH, DGKQ, DGKZ, DGKE, DGKD, DGKI; E. coli dgkA
  phosphatidylinositol-4,5-bisphosphate 3-kinase catalytic subunit alpha/beta/delta (PIK3CA_B_D, K00922) [EC 2.7.1.153]: human PIK3CA, PIK3CB, PIK3CD, PIK3CG
  phosphatidylinositol-3,4,5-trisphosphate 3-phosphatase and dual-specificity protein phosphatase PTEN (PTEN, K01110) [EC 3.1.3.16, 3.1.3.48, 3.1.3.67]: human PTEN; budding yeast TEP1
  aromatic-L-amino-acid/L-tryptophan decarboxylase (DDC, TDC, K01593) [EC 4.1.1.28, 4.1.1.105]: human DDC
  Notch 1 (NOTCH1, K02599): human NOTCH1, NOTCH2, NOTCH3, NOTCH4
  5-hydroxytryptamine receptor 7 (HTR7, K04163): human HTR7
  protein kinase A (PKA, K04345) [EC 2.7.11.11]: human PRKACA, PRKACB, PRKACG, PRKX; budding yeast TPK1, TPK3, TPK2
  guanine nucleotide-binding protein subunit alpha-12 (GNA12, K04346): human GNA12
  Ras-related C3 botulinum toxin substrate 1 (RAC1, K04392): human RAC1
  mitogen-activated protein kinase kinase kinase 9 (MAP3K9, MLK1, K04417) [EC 2.7.11.25]: human MAP3K9
  mitogen-activated protein kinase kinase kinase 13 (MAP3K13, LZK, K04422) [EC 2.7.11.25]: human MAP3K13
  mitogen-activated protein kinase kinase 4 (MAP2K4, MKK4, K04430) [EC 2.7.12.2]: human MAP2K4
  mitogen-activated protein kinase kinase 7 (MAP2K7, MKK7, K04431) [EC 2.7.12.2]: human MAP2K7
  mitogen-activated protein kinase 8/9/10 (c-Jun N-terminal kinase) (JNK, K04440) [EC 2.7.11.24]: human MAPK8, MAPK9, MAPK10
  p38 MAP kinase (P38, K04441) [EC 2.7.11.24]: human MAPK14, MAPK11, MAPK13, MAPK12; budding yeast HOG1
  mitogen-activated protein kinase-activated protein kinase 2 (MAPKAPK2, K04443) [EC 2.7.11.1]: human MAPKAPK2
  dual specificity protein phosphatase (DUSP2S, MKP, K04459) [EC 3.1.3.16, 3.1.3.48]: human DUSP14, DUSP10, DUSP1, DUSP2, DUSP3, DUSP4, DUSP5, DUSP6, DUSP7, DUSP8, DUSP9, DUSP22, DUSP16; budding yeast PPS1
  presenilin 1 (PSEN1, PS1, K04505) [EC 3.4.23.-]: human PSEN1
  Ras homolog gene family, member A (RHOA, K04513): human RHOA; budding yeast RHO1
  insulin receptor (INSR, CD220, K04527) [EC 2.7.10.1]: human INSR
  guanine nucleotide-binding protein G(o) subunit alpha (GNAO, G-ALPHA-O, K04534): human GNAO1
  guanine nucleotide-binding protein G(s) subunit alpha (GNAS, K04632): human GNAS
  guanine nucleotide-binding protein G(q) subunit alpha (GNAQ, K04634): human GNAQ
  ribosomal protein S6 kinase beta (RPS6KB, K04688) [EC 2.7.11.1]: human RPS6KB1, RPS6KB2
  voltage-dependent calcium channel L type alpha-1D (CACNA1D, CAV1.3, K04851): human CACNA1D
  proto-oncogene tyrosine-protein kinase Met (MET, HGFR, K05099) [EC 2.7.10.1]: human MET
  Eph receptor B1 (EPHB1, ELK, K05110) [EC 2.7.10.1]: human EPHB1
  phosphatidylinositol phospholipase C, beta (PLCB, K05858) [EC 3.1.4.11]: human PLCB1, PLCB2, PLCB3, PLCB4
  novel protein kinase C delta type (PRKCD, K06068) [EC 2.7.11.13]: human PRKCD, PRKCE, PRKCH, PRKCQ
  disintegrin and metalloproteinase domain-containing protein 10 (ADAM10, CD156c, K06704) [EC 3.4.24.81]: human ADAM10
  roundabout, axon guidance receptor 2 (ROBO2, K06754): human ROBO2
  slit 2 (SLIT2, K06839): human SLIT2
  netrin 1 (NTN1, K06843): human NTN1
  5'-AMP-activated protein kinase, catalytic alpha subunit (PRKAA, AMPK, K07198) [EC 2.7.11.31]: human PRKAA1, PRKAA2
  serine/threonine-protein kinase mTOR (MTOR, FRAP, K07203) [EC 2.7.11.1]: human MTOR; budding yeast TOR1, TOR2
  Rho guanine nucleotide exchange factor 12 (ARHGEF12, LARG, K07532): human ARHGEF12
  adenylate cyclase 9 (ADCY9, K08049) [EC 4.6.1.1]: human ADCY9
  hypoxia-inducible factor 1 alpha (HIF1A, K08268): human HIF1A
  fos-like antigen, invertebrate (FOSLN, K09031)
  forkhead box protein O3 (FOXO3, K09408): human FOXO3
  SAM pointed domain-containing ETS transcription factor (SPDEF, K09442): human SPDEF
  kinesin family member 2/24 (KIF2_24, MCAK, K10393): human KIF2C, KIF24, KIF2A, KIF2B
  RCR-type E3 ubiquitin transferase (MYCBP2, PAM, K10693) [EC 2.3.2.33]: human MYCBP2
  eukaryotic translation initiation factor 2C (ELF2C, AGO, K11593): human AGO3, AGO4, AGO1, AGO2
  tripartite motif-containing protein 71 (TRIM71, K12035) [EC 2.3.2.27]: human TRIM71
  PH and SEC7 domain-containing protein (PSD, K12494): human PSD3, PSD4, PSD, PSD2
  fatty acid amide hydrolase (FAAH, K15528) [EC 3.5.1.99]: human FAAH
  syndecan 2 (SDC2, CD362, K16336): human SDC2
  microRNA let-7 (MIRLET7, K16980): human MIRLET7A1, MIRLET7A2, MIRLET7A3, MIRLET7B, MIRLET7C, MIRLET7D, MIRLET7E, MIRLET7F1, MIRLET7F2, MIRLET7G, MIRLET7I, MIR98
  NCK adaptor protein 2 (NCK2, GRB4, K19862): human NCK2
  cell death protein 4 (CED-4, K20105)
  cell death protein 3 (CED-3, K20106)
  cytosolic carboxypeptidase protein 6 (AGBL4, CCP6, K23439) [EC 3.4.17.24]: human AGBL4
  CCAAT/enhancer binding protein (C/EBP), other (K23479)
  zinc finger protein 362/384 (ZNF362_384, LIN-29, K23480): human ZNF362, ZNF384
  Ena/VASP-like protein (EVL, K23487): human EVL
  Ras-associated and pleckstrin homology domains-containing protein 1 (RAPH1, K23488): human RAPH1
  HGF/MSP/plasminogen-like protein (SVH1, Teq, K23489)

## Compounds
  Calcium cation (C00076)
  L-Tryptophan (C00078)
  Diacylglycerol (C00165)
  3',5'-Cyclic AMP (C00575)
  5-Hydroxy-L-tryptophan (C00643)
  Serotonin (C00780)
  Anandamide (C11695)

## Related pathways
  mTOR signaling pathway (map04150)
  Insulin signaling pathway (map04910)

## References
  Hisamoto N and Matsumoto K. Signal transduction cascades in axon regeneration: insights from C. elegans. Curr Opin Genet Dev 44:54-60 (2017) doi:10.1016/j.gde.2017.01.010
  Chen L and Chisholm AD. Axon regeneration mechanisms: insights from C. elegans. Trends Cell Biol 21:577-84 (2011) doi:10.1016/j.tcb.2011.08.003
  Saijilafu et al. Signaling pathways that regulate axon regeneration. Neurosci Bull 29:411-20 (2013) doi:10.1007/s12264-013-1357-4
  El Bejjani R and Hammarlund M. Neural regeneration in Caenorhabditis elegans. Annu Rev Genet 46:499-513 (2012) doi:10.1146/annurev-genet-110711-155550
  Chisholm AD. Cytoskeletal dynamics in Caenorhabditis elegans axon regeneration. Annu Rev Cell Dev Biol 29:271-97 (2013) doi:10.1146/annurev-cellbio-101512-122311
  Hammarlund M and Jin Y. Axon regeneration in C. elegans. Curr Opin Neurobiol 27:199-207 (2014) doi:10.1016/j.conb.2014.04.001
  Pastuhov SI et al. MAP kinase cascades regulating axon regeneration in C. elegans. Proc Jpn Acad Ser B Phys Biol Sci 91:63-75 (2015) doi:10.2183/pjab.91.63
  Li C et al. Axon Regeneration Is Regulated by Ets-C/EBP Transcription Complexes Generated by Activation of the cAMP/Ca2+ Signaling Pathways. PLoS Genet 11:e1005603 (2015) doi:10.1371/journal.pgen.1005603
  Chen L et al. Axon injury triggers EFA-6 mediated destabilization of axonal microtubules via TACC and doublecortin like kinase. Elife 4:e08695 (2015) doi:10.7554/eLife.08695
  Pastuhov SI et al. Endocannabinoid-Goalpha signalling inhibits axon regeneration in Caenorhabditis elegans by antagonizing Gqalpha-PKC-JNK signalling. Nat Commun 3:1136 (2012) doi:10.1038/ncomms2136
  Belin S et al. Independent control of aging and axon regeneration. Cell Metab 19:354-6 (2014) doi:10.1016/j.cmet.2014.02.014
  Byrne AB et al. Insulin/IGF1 signaling inhibits age-dependent axon regeneration. Neuron 81:561-73 (2014) doi:10.1016/j.neuron.2013.11.019
  Po MD et al. Releasing the inner inhibition for axon regeneration. Neuron 73:207-9 (2012) doi:10.1016/j.neuron.2012.01.002
  El Bejjani R and Hammarlund M. Notch signaling inhibits axon regeneration. Neuron 73:268-78 (2012) doi:10.1016/j.neuron.2011.11.017
  Gabel CV et al. Distinct cellular and molecular mechanisms mediate initial axon development and adult-stage axon regeneration in C. elegans. Development 135:1129-36 (2008) doi:10.1242/dev.013995
  Hubert T et al. S6 kinase inhibits intrinsic axon regeneration capacity via AMP kinase in Caenorhabditis elegans. J Neurosci 34:758-63 (2014) doi:10.1523/JNEUROSCI.2886-13.2014
  Zou Y et al. Developmental decline in neuronal regeneration by the progressive change of two intrinsic timers. Science 340:372-376 (2013) doi:10.1126/science.1231321
  Nix P and Bastiani M. Neuroscience. Heterochronic genes turn back the clock in old neurons. Science 340:282-3 (2013) doi:10.1126/science.1237921
  PubMed ids linked to this entry: 18296652, 21907582, 22284174, 22284182, 22974301, 23072806, 23599470, 23599497, 23844582, 23846598, 24431434, 24440228, 24606896, 24794753, 25792136, 26339988, 26484536, 28213159
